A lipid-related gene of Homo sapiens (LIPID MAPS Proteome Database).

EC Number: 3.1.4.-
Similarity: Belongs to the acid sphingomyelinase family.
Subcellular Location: Secreted .
GO function: hydrolase activity, acting on glycosyl bonds (IEA); sphingomyelin phosphodiesterase activity (IEA)
GO process: sphingomyelin catabolic process (IEA)
GO component: extracellular space (IDA); extracellular vesicular exosome (IDA)
Domains: Acid sphingomyelinase-like phosphodiesterase, predicted; Calcineurin-like phosphoesterase domain, apaH type; Metallo-dependent phosphatase-like

Name of this entry: SMPDL3B, sphingomyelin phosphodiesterase, acid-like 3B (Homo sapiens).